pentadecanoic acid
Salmo salar, Comparative Toxicogenomics Database, MeSH C117025

Effects on cell and tissue processes:
- [Glyphosate results in decreased regulation of cellular metabolic process] which results in increased abundance of pentadecanoic acid, in Hepatocytes (PMID 35429611)
